MNXR156450: Exchange of 15(R)-HEPE

Reaction: 15(R)-HEPE [side 1] = 15(R)-HEPE [side 2]
Mass and charge balanced. Transport between compartments.
Compounds:
- 15(R)-HEPE (MNXM733682; biggM:CE7081), C20H29O3, charge -1, SMILES CC/C=C\C(O)C/C=C/C=C\C/C=C\C/C=C\CCCC(=O)[O-]

The same reaction in each source database:
- BiGG EX_CE7081_e (Exchange of 15(R)-HEPE): 15(R)-HEPE [model boundary] = 15(R)-HEPE [extracellular]
